CYT1 (SGD:S000005591)
Organism: Saccharomyces cerevisiae S288C
Type: Gene Ontology causal activity model

Annotated activities:
- CYT1 acts in mitochondrial electron transport, ubiquinol to cytochrome c [mutant phenotype: PMID 11279090]
- CYT1 has quinol-cytochrome-c reductase activity [mutant phenotype: PMID 11279090]
Other statements:
- CYT1 (located in mitochondrion) [high throughput direct assay: PMID 24769239]
- CYT1 (part of respiratory chain complex III) [direct assay: PMID 10873857]